3,4-bis(7-chloro-1H-indol-3-yl)-2,5-diiminohexanedioate (cpd31838) in ModelSEED biochemistry

formula C22H16Cl2N4O4, charge 0, mass 469.283; SMILES [NH2+]=C(C(=O)[O-])C(c1c[nH]c2c(Cl)cccc12)C(C(=[NH2+])C(=O)[O-])c1c[nH]c2c(Cl)cccc12; InChIKey OKDJEEBLFWDDQL-UHFFFAOYSA-N

Synonyms: 3,4-bis(7-chloro-1H-indol-3-yl)-2,5-diiminiohexanedioate; 3,4-bis(7-chloroindol-3-yl)-2,5-diiminohexanedioic acid dizwitterion; 7-chloroindole-3-pyruvate imine dimer; N-[2-(carboxylatoamino)-1,2-bis(7-chloro-1H-indol-3-yl)ethyl]carbamate

MetaCyc CPD-19709; ChEBI 133929

Formed in:
- NH3 + H+ + 3,4-Bis(7-chloroindol-3-yl)pyrrole-2,5-dicarboxylate => 3,4-bis(7-chloro-1H-indol-3-yl)-2,5-diiminohexanedioate (rxn45703)
- H2O2 + 2 2-Imino-3-(7-chloroindol-3-yl)propanoate => 2 H2O + 3,4-bis(7-chloro-1H-indol-3-yl)-2,5-diiminohexanedioate (rxn46667, EC 1.21.98.2)